EIF2S1-NCK1-PPP1CA-PPP1R15B complex
Homo sapiens, CORUM

Nck is part a large molecular complex containing CReP, PP1c, and subunits of eIF2 that dephosphorylate eIF2 on Ser51. . Thiscomplex is required for proper control of eIF2 phosphorylationon Ser51, eIF2-dependent signaling, and an appropriate cellresponse to ER stress. Importantly, the amount of PP1c foundin this complex is dependent on the presence of Nck because it isgreatly reduced in MEFs deleted of Nck. Based on theseresults, it was proposed that Nck significantly contributes to the organization and/or stability of this CReP/PP1c-containing complex,regulating the amount of PP1c recruited in close proximity toeIF2 and in this manner regulates eIF2 dephosphorylation on Ser51(PMID:16835242)

Functions: peptidyl-serine dephosphorylation
Cell line: HeLa cells
Purification: coimmunoprecipitation
Reference: PMID 16835242

Subunits (4):
- EIF2S1 (eukaryotic translation initiation factor 2 subunit alpha): Eukaryotic translation initiation factor 2 subunit 1
- NCK1 (NCK adaptor protein 1): SH2/SH3 adapter protein NCK1
- PPP1CA (protein phosphatase 1 catalytic subunit alpha): Serine/threonine-protein phosphatase PP1-alpha catalytic subunit
- PPP1R15B (protein phosphatase 1 regulatory subunit 15B): Protein phosphatase 1 regulatory subunit 15B
